Complex: MyD88-SYK-TLR4 complex
Species: Homo sapiens
Database: CORUM
Description: SYK associates constitutively with TLR4 and MyD88 in monocytes and plays a role in LPS-induced TLR4 tyrosine phosphorylation and concomitant transient association of IRAK-1 with this complex. This indicates, that SYK functions as a novel modulator of LPS-mediated TLR4 responses in human monocytic cells. Inhibition of SYK by piceatannol treatment abrogates the LPS-mediated IL10 and IL12 release.
Synonyms: SYK-TLR4-MyD88 complex
Functions: positive regulation of cytokine production; pattern recognition receptor signaling pathway; toll-like receptor signaling pathway; MyD88-dependent toll-like receptor signaling pathway; response to lipopolysaccharide; regulation of interleukin-10 production; regulation of interleukin-12 production; toll-like receptor 4 signaling pathway; defense response to bacterium; innate immune response; positive regulation of NF-kappaB transcription factor activity
Cell line: THP-1 cells
Purification: anti bait coimmunoprecipitation
Reference: PMID 17228323

Subunits (3):
- MYD88 (MYD88 innate immune signal transduction adaptor): Myeloid differentiation primary response protein MyD88
- SYK (spleen associated tyrosine kinase): Tyrosine-protein kinase SYK
- TLR4 (toll like receptor 4): Toll-like receptor 4
